Drug: Mobocertinib succinate (JAN)
KEGG drug D11969
Also called: Exkivity (TN)

Properties
Formula: C32H39N7O4. C4H6O4
Exact mass: 703.3330
Mol weight: 703.78

Efficacy
Antineoplastic, Receptor tyrosine kinase inhibitor

Diseases
Non-small cell lung cancer (EGFR exon 20 insertion mutation)

Targets
EGFR* [HSA_VAR:1956v2]

Pathways of the targets
EGFR tyrosine kinase inhibitor resistance (hsa01521)
MAPK signaling pathway (hsa04010)
ErbB signaling pathway (hsa04012)
Pathways in cancer (hsa05200)
Non-small cell lung cancer (hsa05223)

Networks
Non-small cell lung cancer (nt06266)

Metabolism
Enzyme: CYP3A

Class
Antineoplastic
DG01918  Tyrosine kinase inhibitor
DG01917  Receptor tyrosine kinase inhibitor
Metabolizing enzyme substrate
DG01633  CYP3A/CYP3A4 substrate

Classification
Anatomical Therapeutic Chemical (ATC) classification > L ANTINEOPLASTIC AND IMMUNOMODULATING AGENTS > L01 ANTINEOPLASTIC AGENTS > L01E PROTEIN KINASE INHIBITORS > L01EB Epidermal growth factor receptor (EGFR) tyrosine kinase inhibitors > L01EB10 Mobocertinib
USP drug classification > Antineoplastics > Molecular Target Inhibitors > Endothelial Growth Factor Inhibitors > Mobocertinib
Drug groups > Antineoplastic > DG01918  Tyrosine kinase inhibitor > DG01917  Receptor tyrosine kinase inhibitor > DG03148  Mobocertinib
Drug groups > Metabolizing enzyme substrate > DG01633  CYP3A/CYP3A4 substrate > DG03148  Mobocertinib
Target-based classification of drugs > Protein kinases > Receptor tyrosine kinases (RTK) > EGFR family > EGFR* [HSA_VAR:1956v2]
New drug approvals in the USA [br08319.html] > New molecular entities and new therapeutic biological products
New drug approvals in the USA, Europe and Japan [br08328.html] > Approval dates by FDA, EMA and PMDA
Drug metabolizing enzymes and transporters [br08309.html] > Drug metabolizing enzymes
Pharmacogenomic biomarkers [br08341.html] > Somatic variations in targeted cancer therapies

Comment
ATC code: L01EB10
Chemical structure group: DG03148

Cross-references
PubChem: 497620382
